Possible Homo sapiens genes, matched automatically to the figure's text: AKT3, BAD, BCL2, BMPR2, BMPR1B, CASP3, CBL, CDKN1A, CNKSR3, FASLG, PTEN, MAG, PREX2, FGFR1, FGFR2, FGFR3, FGFR4, FGFRL1, GSK3A, IGF2R, IKBKG, INSR, ITGA2, ITGA3, ITGA4, MAGI3, MAST2, MAGIX, NTRK2, PIK3CD, PIK3R1, PRKCZ, PTK2, RAF1, RRAS, SYNJ1, TGFBR1, TGFBR2, TGFBR3, TNFRSF11A

Caption: Genes under multiple regulatory controls in the PTEN pathway. a PTEN signaling pathway showing differentially expressed genes (red = upregulation, green = downregulation). b Heatmap showing differential expression (log2Fc) and differential methylation of dysregulated genes involved in the PTEN pathway. The pathway genes interacting with multiple miRNAs are marked (miR-controlled genes; orange stars). Dysregulated genes in the PTEN pathway are shown as rows and columns show differential gene expression, differential methylation and miRNA-interaction, respectively. Relative fold changes are shown with a pseudocolor scale (–1 to 1), with red denoting gene upregulation or hyper-methylation and green denoting gene downregulation or hypo-methylation
Paper: Identification of key regulators of pancreatic cancer progression through multidimensional systems-level analysis. Deepa Rajamani, et al. Genome Med. 2016;8:38. PMC4853852, F5
Pathway figure: Genes under multiple regulatory controls in the PTEN pathway
